cirsimaritin + S-adenosyl-L-methionine = salvigenin + S-adenosyl-L-homocysteine + H(+)
Rhea reaction RHEA:73251

Participants:
- cirsimaritin: CHEBI:81337; formula C17H14O6, charge 0; SMILES COc1cc2oc(-c3ccc(O)cc3)cc(=O)c2c(O)c1OC
- S-adenosyl-L-methionine [S-adenosyl-L-methionine zwitterion]: CHEBI:59789; formula C15H23N6O5S, charge 1; SMILES C[S+](CC[C@H]([NH3+])C(=O)[O-])C[C@H]1O[C@@H](n2cnc3c(N)ncnc32)[C@H](O)[C@@H]1O
- salvigenin: CHEBI:192703; formula C18H16O6, charge 0; SMILES COc1ccc(-c2cc(=O)c3c(O)c(OC)c(OC)cc3o2)cc1
- S-adenosyl-L-homocysteine [S-adenosyl-L-homocysteine zwitterion]: CHEBI:57856; formula C14H20N6O5S, charge 0; SMILES Nc1ncnc2c1ncn2[C@@H]1O[C@H](CSCC[C@H]([NH3+])C(=O)[O-])[C@@H](O)[C@H]1O
- H(+) [hydron]: CHEBI:15378; formula H, charge 1; SMILES [H+]
Reaction SMILES (left to right): COC1=CC2=C(C(=O)C=C(C3=CC=C(O)C=C3)O2)C(O)=C1OC.C[S+](CC[C@H]([NH3+])C(=O)[O-])C[C@H]1O[C@@H](N2C=NC3=C2N=CN=C3N)[C@H](O)[C@@H]1O>>COC1=CC=C(C2=CC(=O)C3=C(C=C(OC)C(OC)=C3O)O2)C=C1.NC1=NC=NC2=C1N=CN2[C@@H]1O[C@H](CSCC[C@H]([NH3+])C(=O)[O-])[C@@H](O)[C@H]1O.[H+]
Status: approved, chemically balanced.
Gene Ontology function: GO:0102625 cirsimaritin 4'-O-methyltransferase activity
Cross-references: MetaCyc RXN-15530

Enzymes curated in Swiss-Prot (2 proteins, 1 organisms):
- Ocimum basilicum (Sweet basil): FOMT3, Flavonoid 4'-O-methyltransferase 3 (K0I7Q2; physiological direction left-to-right; experimental; PMID:22923679); FOMT5, Flavonoid 4'-O-methyltransferase 5 (K0ICR0; physiological direction left-to-right; experimental; PMID:22923679)

Literature: PMID:22923679
